Organism: Synechococcus sp. (strain CC9311)

Member: D-fructose 1,6-bisphosphatase class 2/sedoheptulose 1,7-bisphosphatase, gene sync_1685, UniProt Q0I9I3, EC 3.1.3.11, 3.1.3.37
  beta-D-fructose 1,6-bisphosphate + H2O = beta-D-fructose 6-phosphate + phosphate [RHEA:11064]
  D-sedoheptulose 1,7-bisphosphate + H2O = D-sedoheptulose 7-phosphate + phosphate [RHEA:17461]
  Cofactors: Mn(2+)

Pathway: Calvin cycle (carbohydrate biosynthesis) in Synechococcus sp. (strain CC9311).
